Pathway: lipid IV(A) biosynthesis
Organism: Glaesserella parasuis serovar 5 (strain SH0165) (Haemophilus parasuis)

Class: Glycolipid biosynthesis

Sub-pathway: lipid IV(A) from (3R)-3-hydroxytetradecanoyl-[acyl-carrier-protein] and UDP-N-acetyl-alpha-D-glucosamine
Step 1 of 6: Acyl-[acyl-carrier-protein]--UDP-N-acetylglucosamine O-acyltransferase, gene lpxA (HAPS_1270), UniProt B8F6B1, EC 2.3.1.129
  a (3R)-hydroxyacyl-[ACP] + UDP-N-acetyl-alpha-D-glucosamine = a UDP-3-O-[(3R)-3-hydroxyacyl]-N-acetyl-alpha-D-glucosamine + holo-[ACP] [RHEA:67812]
  Location: Cytoplasm
  Evidence for the pathway: by sequence model
Step 2 of 6: UDP-3-O-acyl-N-acetylglucosamine deacetylase, gene lpxC (HAPS_0125), UniProt B8F3C2, EC 3.5.1.108
  a UDP-3-O-[(3R)-3-hydroxyacyl]-N-acetyl-alpha-D-glucosamine + H2O = a UDP-3-O-[(3R)-3-hydroxyacyl]-alpha-D-glucosamine + acetate [RHEA:67816]
  Cofactors: Zn(2+)
  Function: Catalyzes the hydrolysis of UDP-3-O-myristoyl-N-acetylglucosamine to form UDP-3-O-myristoylglucosamine and acetate, the committed step in lipid A biosynthesis.
  Evidence for the pathway: by sequence model
